MNXR96475: Cob(II)alamine transport, mitochondrial

Reaction: Vitamin B12r (MNXM1104738) [side 1] = Vitamin B12r (MNXM1104738) [side 2]
Mass and charge balanced. Transport between compartments.
Compounds:
- Vitamin B12r (MNXM1104738; seedM:cpd00423), C62H87CoN13O14P, charge -1, SMILES CC1=C(C)C=C2C(=C1)N1C=[N+]2[C@H]2O[C@H](CO)[C@@H](OP(=O)([O-])O[C@H](C)CNC(=O)CC[C@@]3(C)C4=C(C)C5=[N+]6C(=CC7=C(CCC(N)=O)[C@](C)(CC(N)=O)C8=C(C)C9=[N+]%10[C@@](C)([C@@H]([C@@H]3CC(N)=O)N4[Co-3]16%10N78)[C@@](C)(CC(N)=O)[C@@H]9CCC(N)=O)C(C)(C)[C@@H]5CCC(N)=O)[C@H]2O

The same reaction in each source database:
- BiGG CBL2tm (Cob(II)alamine transport, mitochondrial): Cob II alamin C62H88CoN13O14P [mitochondrion] = Cob II alamin C62H88CoN13O14P [cytosol]
- BiGG DM_cbl2_m (DM cbl2): Cob II alamin C62H88CoN13O14P [model boundary] = Cob II alamin C62H88CoN13O14P [mitochondrion]
- BiGG EX_cbl2_e (Cob II alamin exchange): Cob II alamin C62H88CoN13O14P [model boundary] = Cob II alamin C62H88CoN13O14P [extracellular]
